All-Folates (cpd22347) in ModelSEED biochemistry

Synonyms: all folates

MetaCyc All-Folates

Formed in:
- All-Folates [inside] <=> All-Folates [outside] (rxn38799)